Reaction: Acetate + Succinyl-CoA <-> Acetyl-CoA + Succinate (SABIO-RK)

Acetobacter aceti: succinyl-CoA:acetate CoA-transferase (EC 2.8.3.18).
  - Succinyl-CoA + Acetate => Acetyl-CoA + Succinate; rate law Michaelis-Menten; recombinant; pH 8, 25 °C; Km(Succinyl-CoA) 2.21e-05 ± 3.6e-06 M, Keq 0.137 ± 0.053, kcat 201 ± 8 s^-1, kcat/Km(Succinyl-CoA) 9e+06 ± 2e+06 M^-1 s^-1, concentration(Acetate) 0.35 M
  - Acetyl-CoA + Succinate => Succinyl-CoA + Acetate; rate law Michaelis-Menten; recombinant; pH 8, 25 °C; Km(Acetyl-CoA) 2.23e-05 ± 2e-06 M, concentration(Succinate) 0.02 M, kcat/Km(Acetyl-CoA) 3.4e+06 ± 3e+05 M^-1 s^-1, kcat 75.2 ± 1.5 s^-1
  - Acetate + Succinyl-CoA => Succinate + Acetyl-CoA; rate law Substrate inhibition; recombinant; pH 8, 25 °C; Km(Acetate) 0.07 ± 0.02 M, kcat 280 ± 37 s^-1, Ki(Acetate) 1.6 ± 0.78 M, concentration(Succinyl-CoA) 0.0002 M, kcat/Km(Acetate) 4000 ± 1000 M^-1 s^-1
  - Succinate + Acetyl-CoA => Acetate + Succinyl-CoA; rate law Competitive inhibition; recombinant; pH 8, 25 °C; concentration(Succinate) 0.02 M, concentration(Acetyl-CoA) 1e-05 to 0.0003 M, Ki(Dethiaacetyl-CoA) 1.66e-05 ± 3e-06 M, concentration(Dethiaacetyl-CoA) 0 to 5e-05 M
  - Acetate + Succinyl-CoA => Acetyl-CoA + Succinate; rate law Substrate inhibition; recombinant; pH 6, 25 °C; concentration(Succinyl-CoA) 0.0002 M, Km(Acetate) 0.051 ± 0.011 M, Ki(Acetate) 1.1 ± 0.31 M, kcat 147 s^-1
  - Acetate + Succinyl-CoA => Acetyl-CoA + Succinate; rate law Substrate inhibition; recombinant; pH 5, 25 °C; Km(Acetate) 0.029 ± 0.008 M, concentration(Succinyl-CoA) 0.0002 M, kcat 49 s^-1, Ki(Acetate) 0.5 ± 0.13 M
  - Acetyl-CoA + Succinate => Succinyl-CoA + Acetate; rate law Competitive inhibition; recombinant; pH 8, 25 °C; Ki(Coenzyme A) 1.59e-05 ± 2.1e-06 M, concentration(Succinate) 0.02 M, concentration(Acetyl-CoA) 5e-06 to 0.0012 M, concentration(Coenzyme A) 4e-05 to 0.0001 M
  - Acetate + Succinyl-CoA => Succinate + Acetyl-CoA; rate law Substrate inhibition; recombinant; pH 8, 25 °C; concentration(Acetate) 0 to 0.75 M, kcat 290 ± 30 s^-1, Ki(Acetate) 1.6 ± 0.5 M, kcat/Km(Acetate) 2600 ± 500 M^-1 s^-1, Km(Acetate) 0.11 ± 0.02 M
  - Succinyl-CoA + Acetate => Acetyl-CoA + Succinate; rate law Competitive inhibition; recombinant; pH 8, 25 °C; Km(Succinate) 0.0024 ± 0.0001 M, Ki(Citrate) 0.15 ± 0.02 M, Vmax 0.00225 ± 3.333e-05 mol s^-1 g^-1, concentration(Succinate) 0.0004 to 0.01 M, concentration(Citrate) 0 to 0.125 M
  - Succinyl-CoA + Acetate => Acetyl-CoA + Succinate; rate law Substrate inhibition; recombinant; pH 8, 25 °C; Ki(Acetate) 1.5 M, Km(Acetate) 0.07 M, kcat/Km(Acetate) 4000 M^-1 s^-1, concentration(Succinyl-CoA) 0.0002 M, kcat 280 s^-1
  - Acetyl-CoA + Succinate => Acetate + Succinyl-CoA; rate law Michaelis-Menten; recombinant; pH 8, 25 °C; kcat/Km(Succinate) 7.9e+04 M^-1 s^-1, concentration(Acetyl-CoA) 0.001 M, kcat 71 s^-1, Km(Succinate) 0.0009 M
Acetobacter aceti: succinyl-CoA:acetate CoA-transferase (EC 2.8.3.18), B3EY95. Source: A specialized citric acid cycle requiring succinyl-coenzyme A (CoA):acetate CoA-transferase (AarC) confers acetic acid resistance on the acidophile Acetobacter aceti (PMID 18502856).
  - Succinate + Acetyl-CoA => Acetate + Succinyl-CoA; rate law Michaelis-Menten; recombinant; pH 8, 25 °C; concentration(Acetyl-CoA) 0.001 M, kcat 70.9 ± 1.9 s^-1, Km(Succinate) 0.0009 ± 0.0001 M, kcat/Km(Succinate) 7.9e+04 ± 9000 M^-1 s^-1
Acetobacter aceti: succinyl-CoA:acetate CoA-transferase (EC 2.8.3.18), B3EY95. Source: Crystal structures of Acetobacter aceti succinyl-coenzyme A (CoA):acetate CoA-transferase reveal specificity determinants and illustrate the mechanism used by class I CoA-transferases (PMID 23030530).
  - Acetate + Succinyl-CoA => Succinate + Acetyl-CoA
  values for mutant S71A AarC His6-tagged, pH 8.0, 25.0 °C: Km(Acetate) 0.167 M, Km(Succinyl-CoA) 9e-05 M, kcat(Acetate) 4.85 s^-1, kcat(Succinyl-CoA) 6.2 s^-1, kcat/Km(Acetate) 29 M^-1 s^-1, kcat/Km(Succinyl-CoA) 7e+04 M^-1 s^-1
  values for mutant R228E AarC His6-tagged, pH 8.0, 25.0 °C: Km(Acetate) 0.006 M, Km(Succinyl-CoA) 0.000122 M, kcat(Acetate) 3.4 s^-1, kcat(Succinyl-CoA) 16 s^-1, kcat/Km(Acetate) 600 M^-1 s^-1, kcat/Km(Succinyl-CoA) 1.3e+05 M^-1 s^-1
  values for mutant N347A AarC His6-tagged, pH 8.0, 25.0 °C: Km(Acetate) 0.078 M, Km(Succinyl-CoA) 2.8e-05 M, kcat(Acetate) 12.2 s^-1, kcat(Succinyl-CoA) 10.8 s^-1, kcat/Km(Acetate) 160 M^-1 s^-1, kcat/Km(Succinyl-CoA) 3.9e+05 M^-1 s^-1
  values for mutant E435D AarC His6-tagged, pH 8.0, 25.0 °C: Km(Acetate) 0.11 M, Km(Succinyl-CoA) 4e-05 M, kcat(Acetate) 370 s^-1, kcat(Succinyl-CoA) 340 s^-1, kcat/Km(Acetate) 3000 M^-1 s^-1, kcat/Km(Succinyl-CoA) 9e+06 M^-1 s^-1
  values for wildtype AarC, pH 8.0, 25.0 °C: Km(Acetate) 0.11 M, kcat(Acetate) 290 s^-1, kcat/Km(Acetate) 2600 M^-1 s^-1
  values for wildtype AarC His6-tagged, pH 8.0, 25.0 °C: Km(Succinate) 0.0024 M, Km(Acetate) 0.07 M, kcat(Acetate) 280 s^-1, kcat/Km(Acetate) 4000 M^-1 s^-1